EC 7.1.2.2: H+-transporting two-sector ATPase (BRENDA) (part 6 of 8)
Reaction: ATP + H2O + 4 H+[side 1] = ADP + phosphate + 4 H+[side 2]

Giorgio, V.; Bisetto, E.; Soriano, M.E.; Dabbeni-Sala, F.; Basso, E.; Petronilli, V.; Forte, M.A.; Bernardi, P.; Lippe, G. Cyclophilin D modulates mitochondrial F0F1-ATP synthase by interacting with the lateral stalk of the complex (2009), J. Biol. Chem., 284, 33982-33988.
Organisms: Bos taurus
Natural substrates and products: ATP + H2O + H+/in <=> ADP + phosphate + H+/out; cyclophilin D associates to the F0F1-ATP synthase complex in bovine heart mitochondria. The ATP synthase-CyPD interactions have functional consequences on enzyme catalysis and are modulated by phosphate, leading to increased CyPD binding and decreased enzyme activity, and by cyclosporin A, leading to decreased CyPD binding and increased enzyme activity
Metals and ions: Mg2+ (required)
Activators (+): cyclosporin A (cyclosporin A stimulates both ATP hydrolysis and synthesis, and displaces cyclophilin D from MgATP-submitochondrial particles)
Inhibitors (-): cyclophilin D (cyclophilin D associates to the FOF1-ATP synthase complex in bovine heart mitochondria. The ATP synthase-cyclophilin D interactions have functional consequences on enzyme catalysis and are modulated by phosphate, leading to increased CyPD binding and decreased enzyme activity, and by cyclosporin A, leading to decreased CyPD binding and increased enzyme activity); oligomycin
Localisation: mitochondrial membrane
Source tissue: heart
pH optimum: 7.4 (assay at)
Temperature optimum: 30 °C (ATP synthase assay at); 37 °C (ATP hydrolysis assay at)
Names used: F0F1-ATP synthase; mitochondrial F0F1-ATP synthase

Saita, E.; Iino, R.; Suzuki, T.; Feniouk, B.A.; Kinosita, K.; Yoshida, M. Activation and stiffness of the inhibited states of F1-ATPase probed by single-molecule manipulation (2010), J. Biol. Chem., 285, 11411-11417.
Organisms: Bacillus sp. PS3
Reaction and mechanism: ATP + H2O + 4 H+[side 1] = ADP + phosphate + 4 H+[side 2] (reaction mechanism and structure-fucntion analysis, overview)
Natural substrates and products: ATP + H2O + H+/in <=> ADP + phosphate + H+/out
Substrates and products: ATP + H2O + H+/in <=> ADP + phosphate + H+/out (FoF1 is resting in the subunit epsilon-inhibited state, Fo motor must transmit to gamma subunit a torque larger than expected from thermodynamic equilibrium to initiate ATP synthesis, reaction mechanism, overview)
Metals and ions: Mg2+ (required)
Inhibitors (-): ADP (inhibition mechanism, overview)
Localisation: membrane
Variants: alphaC193S (site-directed mutagenesis, the betaN-terminal His10-tagged mutant is constructed for bulk ATPase assays); gammaS107C/E165C (site-directed mutagenesis, the alphaN-terminal His6-tagged mutant is constructed for single molecule manipulation)
pH optimum: 7-7.5 (assay at)
Temperature optimum: 25 °C (assay at)
Cloning: expression of wild-type and mutant enzymes
Purification: recombinant wild-type and mutant enzymes
Names used: F1; F1-ATPase; FoF1 ATP synthase

McHenry, P.; Wang, W.L.; Devitt, E.; Kluesner, N.; Davisson, V.J.; McKee, E.; Schweitzer, D.; Helquist, P.; Tenniswood, M. Iejimalides A and B inhibit lysosomal vacuolar H+-ATPase (V-ATPase) activity and induce S-phase arrest and apoptosis in MCF-7 cells (2010), J. Cell. Biochem., 109, 634-642.
Organisms: Homo sapiens
Natural substrates and products: ATP + H2O + H+/in -> ADP + phosphate + H+/out
Substrates and products: ATP + H2O + H+/in -> ADP + phosphate + H+/out
Metals and ions: Mg2+ required
Inhibitors (-): iejimalide A a macrolide that is cytostatic or cytotoxic against a wide range of cancer cells at low nanomolar concentrations, inhibits vacuolar H+-ATPase in the context of epithelial tumor cells leading to a lysosome-initiated cell death process, overview; iejimalide B a macrolide that is cytostatic or cytotoxic against a wide range of cancer cells at low nanomolar concentrations, inhibits vacuolar H+-ATPase in the context of epithelial tumor cells leading to a lysosome-initiated cell death process, overview; both inhibitors, iejimalides A and B, sequentially neutralize the pH of lysosomes, induce S-phase cell-cycle arrest, and trigger apoptosis in MCF-7 cells, overview
Localisation: lysosome; vacuole vacuolar H+-ATPase
Source tissue: breast cancer cell; MCF-7 cell; osteoclast vacuolar H+-ATPase
Names used: V-ATPase; vacuolar H+-ATPase

Billack, B.; Pietka-Ottlik, M.; Santoro, M.; Nicholson, S.; Mlochowski, J.; Lau-Cam, C. Evaluation of the antifungal and plasma membrane H+-ATPase inhibitory action of ebselen and two ebselen analogs in S. cerevisiae cultures (2010), J. Enzyme Inhib. Med. Chem., 25, 312-317.
Organisms: Saccharomyces cerevisiae, Saccharomyces cerevisiae AH109
Natural substrates and products: ATP + H2O + H+/in -> ADP + phosphate + H+/out [Saccharomyces cerevisiae, Saccharomyces cerevisiae AH109]
Metals and ions: Mg2+ (required) [Saccharomyces cerevisiae]
Inhibitors (-): nitrate [Saccharomyces cerevisiae]
Localisation: vacuole [Saccharomyces cerevisiae]
Names used: vacuolar ATPase [Saccharomyces cerevisiae]

Wagner, K.; Rehling, P.; Sanjuan Szklarz, L.K.; Taylor, R.D.; Pfanner, N.; van der Laan, M. Mitochondrial F1Fo-ATP synthase: the small subunits e and g associate with monomeric complexes to trigger dimerization (2009), J. Mol. Biol., 392, 855-861.
Organisms: Saccharomyces cerevisiae
Natural substrates and products: ATP + H2O + H+/in <=> ADP + phosphate + H+/out
Metals and ions: Mg2+ (required)
Localisation: mitochondrial inner membrane (the enzyme is found in monomeric, dimeric and higher oligomeric forms in the inner mitochondrial membrane. Two small proteins of the membrane-embedded Fo-domain subunits e and g are dimer-specific subunits of yeast ATP synthase and are required for stabilization of the dimers)
Subunits: the enzyme is found in monomeric, dimeric and higher oligomeric forms in the inner mitochondrial membrane. Dimerization of ATP synthase complexes is a prerequisite for the generation of larger oligomers that promote membrane bending and formation of tubular cristae membranes. Two small proteins of the membrane-embedded Fo-domain subunits e and g are dimer-specific subunits of yeast ATP synthase and are required for stabilization of the dimers. Subunits e and g sequentially assemble with monomeric ATP synthase to form a dimerization-competent primed monomer, overview
Names used: ATP synthase; mitochondrial F1Fo-ATP synthase

Wagner, K.; Perschil, I.; Fichter, C.D.; van der Laan, M. Stepwise assembly of dimeric F1Fo-ATP synthase in mitochondria involves the small Fo-subunits k and i (2010), Mol. Biol. Cell, 21, 1494-1504.
Organisms: Saccharomyces cerevisiae
Natural substrates and products: ATP + H2O + H+/in <=> ADP + phosphate + H+/out
Metals and ions: Mg2+ (required)
Function: physiological function (F1Fo-ATP synthase is a key enzyme of oxidative phosphorylation that is localized in the inner membrane of mitochondria. It uses the energy stored in the proton gradient across the inner mitochondrial membrane to catalyze the synthesis of ATP from ADP and phosphate)
Localisation: mitochondrial inner membrane (oligomerization of ATP synthase is critical for the morphology of the inner mitochondrial membrane because it supports the generation of tubular cristae membrane domains, overview. Association of individual F1Fo-ATP synthase complexes is mediated by the membrane-embedded Fo-part)
Subunits: oligomer (oligomerization of ATP synthase is critical for the morphology of the inner mitochondrial membrane because it supports the generation of tubular cristae membrane domains, overview. Association of individual F1Fo-ATP synthase complexes is mediated by the membrane-embedded Fo-part. Subunits e, g, k, and i are involved in the stepwise assembly of F1Fo-ATP synthase dimers and oligomers. Subunit i facilitates the incorporation of newly synthesized subunits into ATP synthase complexes, while subunit k stabilizes the dimer. Formation of one dimeric form of ATP synthase is inhibited in the absence of subunit. Detailed overview i)
pH optimum: 8.4 (assay at)
Names used: F1FO-ATP synthase

Junge, W.; Sielaff, H.; Engelbrecht, S. Torque generation and elastic power transmission in the rotary FOF1-ATPase (2009), Nature, 459, 364-370.
Organisms: Bos taurus, Escherichia coli
Natural substrates and products: ATP + H2O + H+/in <=> ADP + phosphate + H+/out (FOF1-ATPase uses transmembrane ion flow to drive the synthesis of ATP from ADP and phosphate. Molecular mechanism of proton-based driving force of ATP synthesis, the cooperativity between the chemical reaction sites on the F1 motor, and the stepping of rotation, overview. The electrical rotary nanomotor FO drives the chemical nanomotor F1 by elastic mechanical-power transmission, producing ATP with high kinetic efficiency. F1 can hydrolyse ATP in at least two equivalent reaction sites with alternating activity) [Escherichia coli, Bos taurus]
Substrates and products: ATP + H2O + H+/in <=> ADP + phosphate + H+/out (nucleotide binding structure, nucleotide occupancy of the catalytic sites, overview) [Escherichia coli, Bos taurus]; structure-function analysis, overview [Bos taurus]
Metals and ions: Mg2+ (required) [Escherichia coli, Bos taurus]
Function: physiological function (the enzyme is an essential machine of the power stations of the cell. In principle, it can operate in either direction, to synthesize ATP at the expense of ion flow, or to drive ion flow while hydrolysing ATP, although this sometimes occurs only in the forward direction) [Escherichia coli, Bos taurus]
Localisation: membrane [Escherichia coli, Bos taurus]; mitochondrion [Bos taurus]
Subunits: F1 is a rotary chemical motor and generator, structure modelling, overview [Escherichia coli, Bos taurus]
Crystal structure: asymmetric crystal structure of bovine mitochondrial F1 [Bos taurus]
Names used: ATP synthase [Escherichia coli, Bos taurus]; FoF1-ATPase [Escherichia coli, Bos taurus]

Xu, L.; Shen, X.; Bryan, A.; Banga, S.; Swanson, M.S.; Luo, Z.Q. Inhibition of host vacuolar H+-ATPase activity by a Legionella pneumophila effector (2010), PLoS Pathog., 6, e1000822.
Organisms: Saccharomyces cerevisiae
Natural substrates and products: ATP + H2O + H+/in -> ADP + phosphate + H+/out
Substrates and products: ATP + H2O + H+/in -> ADP + phosphate + H+/out
Inhibitors (-): SidK a protein of Legionella pneumophila, an intracellular pathogen, specifically targets host v-ATPase. SidK interacts via an N-terminal portion with VatA, a key component of the proton pump leading to the inhibition of ATP hydrolysis and proton translocation. SidK inhibits vacuole acidification and impairs the ability of the cells to digest non-pathogenic Escherichia coli
Function: physiological function v-ATPase is a multi-subunit machinery primarily responsible for organelle acidification in eukaryotic cells
Localisation: lysosome; vacuole
Names used: V-ATPase; vacuolar H+-ATPase

Ma, Z.; Cao, M.; Liu, Y.; He, Y.; Wang, Y.; Yang, C.; Wang, W.; Du, Y.; Zhou, M.; Gao, F. Mitochondrial F1Fo-ATP synthase translocates to cell surface in hepatocytes and has high activity in tumor-like acidic and hypoxic environment (2010), Acta Biochim. Biophys. Sin. (Shanghai), 42, 530-537.
Organisms: Homo sapiens
Localisation: cell membrane; cell surface (the ectopic expression of ATP synthase is a consequence of translocation from the mitochondria); mitochondrial membrane
Source tissue: hepatocyte
Cloning: transient expression of GFP-tagged ATP5B protein on cell surface and mitochondria in carcinoma cell lines, i.e. Hep-G2 cells, A-549 cells, 95-D cells, L-02 cells, and HEK-293 cells, the ectopic expression of ATP synthase is a consequence of translocation from the mitochondria
Names used: mitochondrial F1Fo-ATP synthase

Kuruma, Y.; Suzuki, T.; Ono, S.; Yoshida, M.; Ueda, T. Functional analysis of membranous Fo-a subunit of F1Fo-ATP synthase by in vitro protein synthesis (2012), Biochem. J., 442, 631-638.
Organisms: Bacillus sp. (in: Bacteria), Bacillus sp. (in: Bacteria) PS3
Protein: unc operon [Bacillus sp. (in: Bacteria), Bacillus sp. (in: Bacteria) PS3]
Natural substrates and products: ATP + H2O + H+/in -> ADP + phosphate + H+/out [Bacillus sp. (in: Bacteria), Bacillus sp. (in: Bacteria) PS3]
Metals and ions: Mg2+ (required) [Bacillus sp. (in: Bacteria)]
Function: Asn90 is located in the middle of putative second transmembrane helix and likely to play an important role in H+-translocation [Bacillus sp. (in: Bacteria)]
Localisation: membrane [Bacillus sp. (in: Bacteria)]
Variants: D112A (site-directed mutagenesis, mutation of the alpha-subunit residue, the mutant shows reduced activity compared to the wild-type enzyme) [Bacillus sp. (in: Bacteria)]; construction of a F1Fo mutant lacking the alpha-subunit, F1FoDELTAa, the alpha-subunit produced by the in vitro protease-free protein synthesis system is integrated into a preformed Fo a-less F1Fo complex in Escherichia coli membrane vesicles and liposomes. The resulting F1Fo has a H+-coupled ATP synthesis/hydrolysis activity that is approximately half that of the native F1Fo [Bacillus sp. (in: Bacteria)]; N173A (site-directed mutagenesis, mutation of the alpha-subunit residue, the mutant retains full activity compared to the wild-type enzyme) [Bacillus sp. (in: Bacteria)]; N90A (site-directed mutagenesis, mutation of the alpha-subunit residue, inactive mutant) [Bacillus sp. (in: Bacteria)]; Q217A (site-directed mutagenesis, mutation of the alpha-subunit residue, the mutant shows reduced activity compared to the wild-type enzyme) [Bacillus sp. (in: Bacteria)]; R169A (site-directed mutagenesis, mutation of the alpha-subunit residue, inactive mutant) [Bacillus sp. (in: Bacteria)]
pH optimum: 7.5 (assay at) [Bacillus sp. (in: Bacteria)]
Temperature optimum: 35 °C (assay at) [Bacillus sp. (in: Bacteria)]
Cloning: expression of at subunit beta N-terminally His10-tagged wild-type and mutant F1Fo in Escherichia coli and by the in vitro protease-free protein synthesis, PURE, system [Bacillus sp. (in: Bacteria)]
Purification: recombinant N-terminally His10-tagged wild-type and mutant F1Fo from Escherichia coli and the in vitro protease-free protein synthesis, PURE, system by nickel affinity chromatography [Bacillus sp. (in: Bacteria)]
Names used: F1Fo [Bacillus sp. (in: Bacteria)]; F1FO-ATP synthase [Bacillus sp. (in: Bacteria)]

Kegyarikova, K.A.; Zharova, T.V.; Vinogradov, A.D. Paracoccus denitrificans proton-translocating ATPase: kinetics of oxidative phosphorylation (2010), Biochemistry (Moscow), 75, 1264-1271.
Organisms: Paracoccus denitrificans, Paracoccus denitrificans Pd 1222
Substrates and products: ATP + H2O + H+/in <=> ADP + phosphate + H+/out [Paracoccus denitrificans, Paracoccus denitrificans Pd 1222]
Metals and ions: Mg2+ (required) [Paracoccus denitrificans]
Localisation: plasma membrane [Paracoccus denitrificans]
Names used: FoยทF1-H+-ATPase (synthase) [Paracoccus denitrificans]; proton-translocating ATPase [Paracoccus denitrificans]

Krah, A.; Pogoryelov, D.; Langer, J.D.; Bond, P.J.; Meier, T.; Faraldo-Gomez, J.D. Structural and energetic basis for H+ versus Na+ binding selectivity in ATP synthase Fo rotors (2010), Biochim. Biophys. Acta, 1797, 763-772.
Organisms: Arthrospira platensis
Natural substrates and products: ATP + H2O + H+/in -> ADP + phosphate + H+/out
Substrates and products: ATP + H2O + H+/in -> ADP + phosphate + H+/out (a distinct glutamate side chain, conserved across all c-subunits of F-ATP synthases, plays a prominent role in ion coordination)
Function: metabolism (the coupling of conformational cycle to electrochemical gradient is an efficient means of energy transduction and regulation, for ion binding to the membrane domain, known as Fo, is appropriately selective. H+ selectivity is most likely a robust property of all Fo rotors. In H+-coupled rotors, the incorporation of hydrophobic side chains to the binding sites enhances this inherent H+ selectivity. Size restriction may also favor H+ over Na+, but increasing size alone does not confer Na+ selectivity); molecular dynamics simulations and free-energy calculations of ion coordination and transfer in wild-type enzyme and mutant A63S, overview; physiological function (the functional mechanism of the F1Fo ATP synthase entails a conformational cycle that is coupled to the movement of H+ or Na+ ions across its transmembrane domain, down an electrochemical gradient)
Localisation: membrane
Variants: A63S (site-directed mutagenesis, mutation in the c15 rotor reduces its H+ selectivity against Na+, ion coordination and transfer in wild-type enzyme compared to the wild-type enzyme); S66A (site-directed mutagenesis, the mutation in the c11 rotor ring increases its proton-binding propensity, consistent with the impaired Na+ binding capacity); S66A/T67L (site-directed mutagenesis, the double mutant is in its sequence composition identical to the wild-type c15 rotor, and accordingly it is very highly H+ selective)
Names used: F1Fo ATP synthase; H+-coupled ATP synthase

Andrianaivomananjaona, T.; Moune-Dimala, M.; Herga, S.; David, V.; Haraux, F. How the N-terminal extremity of Saccharomyces cerevisiae IF1 interacts with ATP synthase: a kinetic approach (2011), Biochim. Biophys. Acta, 1807, 197-204.
Organisms: Saccharomyces cerevisiae
Natural substrates and products: ATP + H2O + H+/in -> ADP + phosphate + H+/out
Metals and ions: Mg2+ (required)
Inhibitors (-): intrinsic inhibitory peptide IF1 (from Saccharomyces cerevisiae, the N-terminal part of the inhibitory peptide IF1 interacts with the central gamma subunit of mitochondrial isolated extrinsic part of ATP synthase in the inhibited complex. Kinetics of inhibition of the isolated and membrane-bound enzymes with IF1 modified in N-terminal extremity, i.e. IF1-Nter, overview. IF1-Nter plays no role in the recognition step but contributes to stabilize the inhibited complex. Its binding to the enzyme is not affected by truncations or fusion with PsaE, a 8 kDa globular-like protein)
KM: kinetic model of the F1-ATPase, dependence of kinetic behaviour on the ATP concentration, overview
Function: F1-ATPase is the isolated extrinsic part of ATP synthase, the extrinsic F1 domain alpha3beta3gammadeltaepsilon in mitochondria
Localisation: mitochondrial membrane
pH optimum: 6.5 (assay at)
Temperature optimum: 25 °C (assay at)
Names used: ATP synthase; F0F1-ATPase; F1-ATPase (isolated extrinsic part of ATP synthase, extrinsic F1 domain alpha3beta3gammadeltaepsilon in mitochondria)

Willers, I.M.; Cuezva, J.M. Post-transcriptional regulation of the mitochondrial H+-ATP synthase: a key regulator of the metabolic phenotype in cancer (2011), Biochim. Biophys. Acta, 1807, 543-551.
Organisms: Homo sapiens, Rattus norvegicus, Saccharomyces cerevisiae
Protein: gene ATP2 beta-F1-ATPase [Saccharomyces cerevisiae]
Inhibitors (-): ATPase inhibitor factor 1 (i.e. IF1, intrinsic peptide inhibitor, up-regulated in human breast, colon and lung carcinomas. The binding of IF1 to beta-F1-ATPase is regulated by the energetic state of mitochondria. siRNA-mediated silencing of IF1 in cells expressing high levels of IF1 triggers the down-regulation of aerobic glycolysis and an increase in the activity of the H+-ATP synthase) [Homo sapiens]; ATPase inhibitor factor 1 (i.e. IF1) [Rattus norvegicus, Saccharomyces cerevisiae]; oligomycin [Homo sapiens]
Function: malfunction (deletion of the 3'-UTR in the ATP2 gene leads to deficient protein import and reduced ATP synthesis, mtDNA depletion and respiratory dysfunction) [Saccharomyces cerevisiae]; malfunction (down-regulation of beta-F1-ATPase expression in chronic myeloid leukemia leads to adriamycin resistance. Deletion of IEX-1, a stress-inducible gene that apparently targets IF1 for degradation, results in the inhibition of the ATP synthase activity in vivo. Relevance of mitochondrial dysfunction as a central player of tumorigenesis, mechanisms participating in controlling the content and activity of the H+-ATP synthase, which is a bottleneck component of oxidative phosphorylation, overview) [Homo sapiens]; metabolism (repression of the bioenergetic function of mitochondria is one of the strategies of the cancer cell in order to ensure its proliferation by diminishing the potential to execute ROS-mediated cell death) [Homo sapiens]; ATP2 mRNA is no Puf3p target and belongs to the class of Puf3-independent mitochondria-localized mRNAs [Saccharomyces cerevisiae]; expression of the catalytic subunit beta-F1-ATPase is tightly regulated at post-transcriptional levels during mammalian development and in the cell cycle. Downregulation of beta-F1-ATPase is a hallmark of most human carcinomas. Role of the ATPase inhibitor factor 1 and of Ras-GAP SH3 binding protein 1, G3BP1, controlling the activity of the H+-ATP synthase and the translation of beta-F1-ATPase mRNA respectively in cancer cells [Rattus norvegicus]; expression of the catalytic subunit beta-F1-ATPase is tightly regulated at post-transcriptional levels during mammalian development and in the cell cycle. Downregulation of beta-F1-ATPase is a hallmark of most human carcinomas. Role of the ATPase inhibitor factor 1 and of Ras-GAP SH3 binding protein 1, G3BP1, controlling the activity of the H+-ATP synthase and the translation of beta-F1-ATPase mRNA respectively in cancer cells. A trans-acting factor that regulate beta-F1-ATPasemRNA translation, is G3BP1, Ras-GAP SH3 binding protein 1, that interacts with the 3'UTR of beta-mRNA, the interaction specifically represses mRNA translation by preventing its recruitment into active polysomes [Homo sapiens]
Expression: down-regulated (repression of beta-F1-ATPase expression in development and in cancer, translational silencing is usually mediated by 3'UTR-mediated sequestration of the mRNA into RNPs. Role of ATPase inhibitor factor 1 and of Ras-GAP SH3 binding protein 1, G3BP1, controlling the activity of the H+-ATP synthase and the translation of beta-F1-ATPase mRNA respectively in cancer cells. A trans-acting factor that regulate beta-F1-ATPase mRNA translation, is G3BP1, Ras-GAP SH3 binding protein 1, that interacts with the 3'UTR of beta-mRNA, the interaction specifically represses mRNA translation by preventing its recruitment into active polysomes) [Homo sapiens]; expression of the catalytic subunit beta-F1-ATPase is tightly regulated at post-transcriptional levels during mammalian development and in the cell cycle [Homo sapiens, Rattus norvegicus, Saccharomyces cerevisiae]
Localisation: mitochondrial membrane [Homo sapiens, Rattus norvegicus, Saccharomyces cerevisiae]
Source tissue: carcinoma cell (downregulation of beta-F1-ATPase is a hallmark of most human carcinomas. Translational silencing is usually mediated by 3'UTR-mediated sequestration of the mRNA into RNPs) [Homo sapiens]; HCT-116 cell (HCT-116-derived carcinoma cell lines expressing different levels of beta-F1-ATPase) [Homo sapiens]; hepatocyte [Rattus norvegicus]; liver [Rattus norvegicus]
Subunits: beta-F1-ATPase is the catalytic subunit of the mitochondrial H+-ATP synthase [Homo sapiens, Rattus norvegicus, Saccharomyces cerevisiae]
Names used: mitochondrial H+-ATP synthase [Homo sapiens, Rattus norvegicus, Saccharomyces cerevisiae]

Soga, N.; Kinosita, K.; Yoshida, M.; Suzuki, T. Efficient ATP synthesis by thermophilic Bacillus FoF1-ATP synthase (2011), FEBS J., 278, 2647-2654.
Organisms: Bacillus sp. (in: Bacteria), Bacillus sp. (in: Bacteria) PS3
Natural substrates and products: ATP + H2O + H+/in -> ADP + phosphate + H+/out [Bacillus sp. (in: Bacteria), Bacillus sp. (in: Bacteria) PS3]
Substrates and products: ATP + H2O + H+/in -> ADP + phosphate + H+/out (FoF1-ATP synthase synthesizes ATP in the F1 portion when protons flow through Fo to rotate the shaft common to F1 and Fo, Kinetic analysis of ATP synthesis using active proteoliposomes) [Bacillus sp. (in: Bacteria), Bacillus sp. (in: Bacteria) PS3]
Inhibitors (-): 2-[[4-(trifluoromethoxy)phenyl]hydrazinylidene]propanedinitrile (acts as an uncoupler and abolishes ATP synthesis) [Bacillus sp. (in: Bacteria)]; nigericin (acts as an uncoupler in the presence of valinomycin, and abolishes ATP synthesis) [Bacillus sp. (in: Bacteria)]
KM: Michaelis-Menten kinetics, kinetic analysis of ATP synthesis, driven by acid-base transition and K+-diffusion potential, using active proteoliposomes [Bacillus sp. (in: Bacteria)]; 0.013 mM for ADP (pH not specified in the publication, 30°C) [Bacillus sp. (in: Bacteria)]; 0.55 mM for phosphate (pH not specified in the publication, 30°C) [Bacillus sp. (in: Bacteria)]
kcat: 16 s-1 for phosphate (pH not specified in the publication, 30°C) [Bacillus sp. (in: Bacteria)]; 17 s-1 for ADP (pH not specified in the publication, 30°C) [Bacillus sp. (in: Bacteria)]
Source tissue: physiological growth temperature of Bacillus PS3 is 60°C or above [Bacillus sp. (in: Bacteria)]
Variants: generation of a mutant TFoF1 lacking an inhibitory segment of the epsilon-subunit, preparation of active proteoliposomes and for kinetic analysis of ATP synthesis, overview [Bacillus sp. (in: Bacteria)]
pH optimum: 5.65 (assay at, pH inside the liposomes) [Bacillus sp. (in: Bacteria)]; 8.8 (assay at, pH outside the liposomes) [Bacillus sp. (in: Bacteria)]
Temperature optimum: 30 °C (assay at) [Bacillus sp. (in: Bacteria)]
Names used: FoF1 [Bacillus sp. (in: Bacteria)]; FoF1-ATP synthase [Bacillus sp. (in: Bacteria)]; TFoF1 [Bacillus sp. (in: Bacteria)]

Rak, M.; McStay, G.P.; Fujikawa, M.; Yoshida, M.; Manfredi, G.; Tzagoloff, A. Turnover of ATP synthase subunits in F1-depleted HeLa and yeast cells (2011), FEBS Lett., 585, 2582-2586.
Organisms: Homo sapiens, Saccharomyces cerevisiae
Natural substrates and products: ATP + H2O + H+/in -> ADP + phosphate + H+/out [Homo sapiens, Saccharomyces cerevisiae]
Function: malfunction (expression of Atp6p in HeLa cells depleted of the F1 beta subunit. Instead of being translationally downregulated, HeLa cells lacking F1 degrade Atp6p, thereby preventing proton leakage across the inner membrane. Yeast mutants lacking beta subunit have stable aggregated F1 alpha subunit in the mitochondrial matrix) [Saccharomyces cerevisiae]; malfunction (HeLa cells lacking F1 degrade Saccharomyces cerevisiae Atp6p, thereby preventing proton leakage across the inner membrane. The human alpha subunit is completely degraded in cells deficient in F1 beta subunit. Depletion of the F1 beta subunit in the mutant shbeta-3 HeLa cell line elicits a remarkable decrease of alpha subunit. In MR6DATP1 lacking the F1 alpha subunit, the F1 beta subunit fails to assemble into the F1 oligomer and forms aggregates that resist solubilization by non-denaturing detergents such as lauryl maltoside) [Homo sapiens]
Localisation: mitochondrion [Homo sapiens]; mitochondrion (mitochondrial translation of the Saccharomyces cerevisiae Atp6p subunit of F1-F0 ATP synthase is regulated by the F1 ATPase) [Saccharomyces cerevisiae]
Cloning: expression of Atp6p in HeLa cells depleted of the F1 beta subunit. Instead of being translationally downregulated, HeLa cells lacking F1 degrade Atp6p, thereby preventing proton leakage across the inner membrane [Homo sapiens, Saccharomyces cerevisiae]
Names used: ATP synthase [Homo sapiens, Saccharomyces cerevisiae]; F1-F0 ATP synthase [Homo sapiens, Saccharomyces cerevisiae]

Trchounian, K.; Pinske, C.; Sawers, R.G.; Trchounian, A. Dependence on the F0F1-ATP synthase for the activities of the hydrogen-oxidizing hydrogenases 1 and 2 during glucose and glycerol fermentation at high and low pH in Escherichia coli (2011), J. Bioenerg. Biomembr., 43, 645-650.
Organisms: Escherichia coli
Protein: several strains
Function: malfunction (Escherichia coli FoF1-ATP synthase atp mutant strain DK8 lacks hydrogenase activity during fermentative growth on glucose at pH 7.0, while at pH 5.5 hydrogenase activity is only 20% that of the wild-type); physiological function (FoF1-ATP synthase is the main membrane protein complex of bioenergetic relevance catalyzing ATP synthesis as terminal step in oxidative phosphorylation. Requirement for the FoF1-ATP synthase for the activities of the hydrogen-oxidizing hydrogenases Hyd-1 and Hyd-2)
Names used: F0F1-ATP synthase

Soontharapirakkul, K.; Promden, W.; Yamada, N.; Kageyama, H.; Incharoensakdi, A.; Iwamoto-Kihara, A.; Takabe, T. Halotolerant cyanobacterium Aphanothece halophytica contains an Na+-dependent F1F0-ATP synthase with a potential role in salt-stress tolerance (2011), J. Biol. Chem., 286, 10169-10176.
Organisms: Aphanothece halophytica
Protein: ApNa+atpC (F2Z9M7), ApNa+atpI (F2Z9M8), ApNa+atpG (F2Z9N4) (ApNa+atpC (F2Z9M7): epsilon subunit; ApNa+atpI (F2Z9M8): I subunit; ApNa+atpG (F2Z9N4): gamma subunit)
Substrates and products: ATP + H2O + Na+/in -> ADP + phosphate + Na+/out
Metals and ions: Na+ (ApNa+-ATPase has a putative Na+-binding site in subunit epsilon. The Na+ ion protects the inhibition of Na+-ATPase by N,NĀ-dicyclohexylcarbodiimide); Na+ (the Na+ ion protects the inhibition of Na+-ATPase by N,NĀ-dicyclohexylcarbodiimide)
Inhibitors (-): 1,3-dicyclohexyl carbodiimide; monensin (70% inhibition at 0.1 mM; 70% inhibition at 0.1 mM; 70% inhibition at 0.1 mM); not inhibited by carbonyl cyanide m-chlorophenyl hydrazine; not inhibited by carbonyl cyanide m-chlorophenyl hydrazine; not inhibited by carbonyl cyanide m-chlorophenyl hydrazine; N,NĀ-dicyclohexylcarbodiimide; Tributyltin chloride (80% inhibition at 0.1 mM; 80% inhibition at 0.1 mM; 80% inhibition at 0.1 mM)
KM: 2.8 mM for ATP (apparent value, recombinant enzyme, in 20 mM Tris-HCl, pH 7.6, 5mM MgCl2, 10 mM NaCl, temperature not specified in the publication); 3 mM for Na+/in (apparent value, recombinant enzyme, in 20 mM Tris-HCl, pH 7.6, 5mM MgCl2, 10 mM NaCl, temperature not specified in the publication)
Function: physiological function (Na+-dependent F1F0-ATP synthase in the cytoplasmic membrane plays a potential role in salt-stress tolerance)
Localisation: cytoplasmic membrane
Cloning: expressed in Escherichia coli mutant DK8 deficient in ATP synthase and in Synechococcus sp. strain PCC 7942
Names used: ApNa+-ATPase; Na+-dependent F1F0-ATP synthase

Imashimizu, M.; Bernat, G.; Sunamura, E.; Broekmans, M.; Konno, H.; Isato, K.; Roegner, M.; Hisabori, T. Regulation of F0F1-ATPase from Synechocystis sp. PCC 6803 by gamma and epsilon subunits is significant for light/dark adaptation (2011), J. Biol. Chem., 286, 26595-26602.
Organisms: Synechocystis sp.
Natural substrates and products: ATP + H2O + H+/in -> ADP + phosphate + H+/out
Metals and ions: Mg2+ (required)
Activators (+): deletion of the extra amino acid segment of FoF1 ATPase gamma subunit results in a high ATP hydrolysis activity
Inhibitors (-): the FoF1 ATPase epsilon subunit strongly inhibits ATP hydrolysis activity
KM: 0.12 mM for ATP (pH 8.0, 30°C, recombinant mutant epsilonDELTAC, ATP hydrolysis); 0.14 mM for ATP (pH 8.0, 30°C, recombinant wild-type enzyme, ATP hydrolysis)
Function: malfunction (lethal phenotype of the epsilon knock-out mutant); metabolism (internal inhibition of ATP hydrolysis activity of F0F1-ATP synthase is very important for cyanobacteria that are exposed to prolonged dark adaptation and, in general, for the survival of photosynthetic organisms in an ever-changing environment)
Localisation: thylakoid membrane
Variants: construction of mutant strains with a C-terminally truncated epsilon subunit, i.e. epsilonDELTAC, or with a gamma subunit lacking the inserted sequence of residues 198-222, i.e. gammaDELTA198-222, or a double mutant of both. All mutant strains show a lower intracellular ATP level and lower cell viability under prolonged dark incubation compared with the wild-type. Thylakoid membranes from the epsilonDELTAC strain showed higher ATP hydrolysis and lower ATP synthesis activities than those of the wild-type, but no significant difference is observed in growth rate and in intracellular ATP level both under light conditions and during light-dark cycles. The maximal ATPase activity of the epsilonDELTAC mutant is 2fold or more higher than for the wild-type, both show a similar drop in activity after transfer to the dark, phenotypes, overview
pH optimum: 8 (ATP hydrolysis assay at)
Temperature optimum: 30 °C (ATP hydrolysis assay at)
Names used: F0F1-ATPase